Curated chemical-gene interactions, Comparative Toxicogenomics Database
Organism: Pusa sibirica

The compound results in increased expression of mRNA:
- NR1I3 (PMID 16929008)

Compound: Chenodeoxycholic Acid (MeSH D002635)
